Regulon: Trp_leader regulon
Species: Vibrio vulnificus CMCP6
Database: RegPrecise 3
Biological process: Tryptophan biosynthesis
Regulator family: RF00513
Regulog: Trp_leader - Vibrionales
Regulator type: RNA regulatory element
Size: 6 genes in 1 operons
Method: comparative genomics reconstruction; positions are relative to the first gene's start codon

Regulated operons:
- trpE-trpG-trpD-trpC-trpB-trpA. Element: TCGCTTGGTGGCGCA... at -230 (score 74.7). Genes: trpE (VV1_3064): Anthranilate synthase, aminase component (EC 4.1.3.27); trpG (VV1_3065): Anthranilate synthase, amidotransferase component (EC 4.1.3.27); trpD (VV1_3066): Anthranilate phosphoribosyltransferase (EC 2.4.2.18); trpC (VV1_3067): Indole-3-glycerol phosphate synthase (EC 4.1.1.48) / Phosphoribosylanthranilate isomerase (EC 5.3.1.24); trpB (VV1_3068): Tryptophan synthase beta chain (EC 4.2.1.20); trpA (VV1_3069): Tryptophan synthase alpha chain (EC 4.2.1.20).
